Zfp689 (MGI:MGI:1918381)
Organism: Mus musculus
Type: Gene Ontology causal activity model

Annotated activities:
- Zfp689 acts causally upstream of or within skeletal muscle cell differentiation [mutant phenotype: PMID 22147266]